Organism: Acaryochloris marina (strain MBIC 11017)

Member: Bifunctional protein FolD, gene folD (AM1_4855), UniProt B0C3J3, EC 1.5.1.5, 3.5.4.9
  (6R)-5,10-methylene-5,6,7,8-tetrahydrofolate + NADP(+) = (6R)-5,10-methenyltetrahydrofolate + NADPH [RHEA:22812]
  (6R)-5,10-methenyltetrahydrofolate + H2O = (6R)-10-formyltetrahydrofolate + H(+) [RHEA:23700]
  Function: Catalyzes the oxidation of 5,10-methylenetetrahydrofolate to 5,10-methenyltetrahydrofolate and then the hydrolysis of 5,10-methenyltetrahydrofolate to 10-formyltetrahydrofolate.
  Evidence for the pathway: by sequence model
Member: Serine hydroxymethyltransferase, gene glyA (AM1_1938), UniProt B0CEI9, EC 2.1.2.1
  (6R)-5,10-methylene-5,6,7,8-tetrahydrofolate + glycine + H2O = (6S)-5,6,7,8-tetrahydrofolate + L-serine [RHEA:15481]
  Cofactors: pyridoxal 5'-phosphate
  Location: Cytoplasm
  Evidence for the pathway: by sequence model

Pathway: tetrahydrofolate interconversion (one-carbon metabolism) in Acaryochloris marina (strain MBIC 11017).
